Cerebellum development enabled by chmp1a Drer
Organism: Danio rerio
Type: Gene Ontology causal activity model
Gene products: chmp1a

Activities:
1. activity of chmp1a [mutant phenotype: PMID 37789895]
   is causally upstream of or within cerebellum development [mutant phenotype: PMID 37789895]